One subsystem of iEcSMS35_1347, a genome-scale metabolic model of Escherichia coli SMS-3-5: 2 reactions and 4 genes.

- Penicillin G [extracellular space] <=> Penicillin G [periplasm]. Penicillin transport via outer membrane porin, encoded by phoE [EcSMS35_0295] or ompF [EcSMS35_2191] or ompN [EcSMS35_1776] or ompC [EcSMS35_2364].
- 6 Aminopenicillanic acid [extracellular space] <=> 6 Aminopenicillanic acid [periplasm]. 6 aminopenicillanic acid transport via outer membrane porin, encoded by phoE [EcSMS35_0295] or ompF [EcSMS35_2191] or ompN [EcSMS35_1776] or ompC [EcSMS35_2364].

Subsystem: penicillin breakdown